Bupivacaine
Canis lupus familiaris, Comparative Toxicogenomics Database, MeSH D002045

Effects on cell and tissue processes:
- Amrinone affects the reaction [Bupivacaine results in decreased regulation of blood pressure], in Cardiovascular System (PMID 9689277)
- Bupivacaine results in decreased regulation of blood pressure, in Cardiovascular System (PMID 9689277)
- Bupivacaine results in increased regulation of blood pressure, in Cardiovascular System (PMID 16189340)
- Epinephrine promotes the reaction [Bupivacaine results in decreased regulation of blood pressure], in Cardiovascular System (PMID 9689277)
- Bupivacaine results in decreased regulation of heart rate, in Heart (PMID 16189340)
- Bupivacaine affects regulation of membrane potential, in Papillary Muscles (PMID 8230719)
